Type: synthetic organic

Targets:
1. euchromatic histone lysine methyltransferase 1 [EHMT1] (inhibitor, inhibition; pIC50 4.4; human; PMID 17289593)
2. euchromatic histone lysine methyltransferase 2 [EHMT2] (inhibitor, inhibition; pIC50 5.8; human; PMID 17289593)

Ligand: BIX-01294